MNXR182739: TrnRxn_cpd30681

Reaction: manganese(II) sulfate monohydrate [side 1] = manganese(II) sulfate monohydrate [side 2]
Mass and charge balanced. Transport between compartments.

The same reaction in each source database:
- ModelSEED rxn39131 (TrnRxn_cpd30681): Manganese (II) sulfate monohydrate [inside] = Manganese (II) sulfate monohydrate [outside]
